Pathway: L-arginine biosynthesis
Organism: Mycobacterium tuberculosis (strain ATCC 25177 / H37Ra)

Class: Amino-acid biosynthesis

Regulator: Arginine repressor, gene argR (MRA_1668), UniProt A5U314
  Location: Cytoplasm
  Function: Regulates arginine biosynthesis genes.

Sub-pathway: L-arginine from L-ornithine and carbamoyl phosphate
Step 1 of 3: Ornithine carbamoyltransferase, gene argF (MRA_1667), UniProt A5U313, EC 2.1.3.3
  carbamoyl phosphate + L-ornithine = L-citrulline + phosphate + H(+) [RHEA:19513]
  Location: Cytoplasm
  Evidence for the pathway: by sequence model
Step 2 of 3: Argininosuccinate synthase, gene argG (MRA_1669), UniProt A5U315, EC 6.3.4.5
  L-citrulline + L-aspartate + ATP = 2-(N(omega)-L-arginino)succinate + AMP + diphosphate + H(+) [RHEA:10932]
  Location: Cytoplasm
  Evidence for the pathway: by sequence model
Step 3 of 3: Argininosuccinate lyase, gene argH (MRA_1670), UniProt A5U316, EC 4.3.2.1
  2-(N(omega)-L-arginino)succinate = fumarate + L-arginine [RHEA:24020]
  Location: Cytoplasm
  Evidence for the pathway: by sequence model

Sub-pathway: N(2)-acetyl-L-ornithine from L-glutamate
Step 2 of 4: Acetylglutamate kinase, gene argB (MRA_1665), UniProt A5U311, EC 2.7.2.8
  N-acetyl-L-glutamate + ATP = N-acetyl-L-glutamyl 5-phosphate + ADP [RHEA:14629]
  Location: Cytoplasm
  Evidence for the pathway: by sequence model
Step 3 of 4: N-acetyl-gamma-glutamyl-phosphate reductase, gene argC (MRA_1663), UniProt A5U309, EC 1.2.1.38
  N-acetyl-L-glutamate 5-semialdehyde + phosphate + NADP(+) = N-acetyl-L-glutamyl 5-phosphate + NADPH + H(+) [RHEA:21588]
  Location: Cytoplasm
  Function: Catalyzes the NADPH-dependent reduction of N-acetyl-5-glutamyl phosphate to yield N-acetyl-L-glutamate 5-semialdehyde.
  Evidence for the pathway: by sequence model
